Organism: Rattus norvegicus
Source: PhosphoSitePlus regulatory sites

Modified sites with a known effect (1):
- S729 phosphorylation: QEEFKGFsYFGEDLM | domain Pkinase_C | function: intracellular localization; enzymatic activity, induced | PMID 15886222

Protein: Prkce (protein kinase C, epsilon)
Protein type: EC 2.7.11.13; KINASE; Kinase, protein; Protein kinase, AGC; Protein kinase, Ser/Thr (non-receptor)
UniProt: P09216
